Purpurin suppresses atopic dermatitis via TNFA/IFN-Gamma-induced inflammation in HaCaT cells
Purpurin suppresses atopic dermatitis via TNF-α/IFN-γ-induced inflammation in HaCaT cells. Jae-Hoon Oh, et al. Int J Immunopathol Pharmacol. 2022 Jan-Dec;36:03946320221111135. PMC9274433, F8

Schematic inhibitory signaling pathway of purpurin on interferon TNF-α/IFN-γ-induced in HaCaT cell. Purpurin reduced the phosphorylation of NF-κB (IκBα, p65), MAPK (p38, JNK, ERK), STAT1, and STAT3. Additionally, purpurin inhibited the nuclear translocation of NF-κB, STAT1, and STAT3. There, purpurin has an anti-inflammatory effect.

Automatic matches of the figure's words to Homo sapiens gene names (unchecked): EPHB2, MAPK1, MAPK3, TNF, MAPK11, MAPK12, MAPK13, MAPK14, MAPK8, MAPK9, MAPK10, CRK, AIMP2, GRAP2, AHSA1, POLDIP2, AKT1, AKT2, AKT3, PIK3R1, PIK3R2, ARHGEF7, CBFA2T2, PPP1R13B, PPP1R12C, IFNA1, JAK1, SOAT1, STAT1, STAT2, STAT3, STAT4, STAT6, STAT5A, STAT5B, CXCL10, CXCL11, CXCL12, CXCL13, CXCL14, CXCL9, PF4, CXCL1, CXCL2, CXCL3, CXCL5, CXCL6, CXCL8, PPBP, IL18
